Organism: Homo sapiens

Complexes listed under this subunit:
1. [this subunit] x2 [PDB; PDB:4hj0]
2. GIP, [this subunit] [PDB; PDB:2qkh]

Subunit: GIPR